thioredoxin domain-containing protein 6
KEGG ortholog K19869
Symbol: NME9, TXNDC6

[Functional classification]
- KEGG Orthology (KO) > Not Included in Pathway or Brite > Unclassified: signaling and cellular processes > Structural proteins

[Genes in model organisms]
- Homo sapiens (human): NME9
- Mus musculus (house mouse): Nme9
- Rattus norvegicus (rat): Nme9

[References]
- Sadek CM et al. Characterization of human thioredoxin-like 2. A novel microtubule-binding thioredoxin expressed predominantly in the cilia of lung airway epithelium and spermatid manchette and axoneme. J Biol Chem 278:13133-42 (2003) doi:10.1074/jbc.M300369200
